# ydaO-yuaA - Mycobacteriaceae

Organism: Mycobacteriaceae
Source: RegPrecise 3
Regulator type: RNA regulatory element
Genomes: Mycobacterium tuberculosis H37Rv (1 genes); Mycobacterium sp. JLS (1 genes); Mycobacterium marinum M (1 genes); Mycobacterium avium 104 (1 genes); Mycobacterium smegmatis str. MC2 155 (1 genes); Mycobacterium leprae TN (1 genes); Mycobacterium flavescens PYR-GCK (1 genes); Mycobacterium vanbaalenii PYR-1 (1 genes); Mycobacterium abscessus ATCC 19977 (1 genes)

Regulated gene orthologs, most conserved first:
- rpfA (Probable resuscitation-promoting factor RpfA): 9 of 9 genomes (Rv0867c, Mjls_4862, MMAR_4665, MAV_0996, MSMEG_5700, ML2151, Mflv_1703, Mvan_5049, MAB_0869c)

Biological process: Osmotic stress response; Cell wall metabolism
Regulator family: RF00379
